Reaction: H2O + NADP+ + Malonyl-CoA <-> H+ + NADPH + O2 + 3-Oxopropionyl-CoA (SABIO-RK)